1,2-di-(5Z,8Z,11Z,14Z-eicosatetraenoyl)-sn-glycero-3-phosphocholine + 1,2-di-(9Z-octadecenoyl)-sn-glycero-3-phosphoethanolamine = N-(5Z,8Z,11Z,14Z-eicosatetraenoyl)-1,2-di-(9Z-octadecenoyl)-sn-glycero-3-phosphoethanolamine + 2-(5Z,8Z,11Z,14Z)-eicosatetraenoyl-sn-glycero-3-phosphocholine + H(+)
Rhea reaction RHEA:55256

Left side:
- 1,2-di-(5Z,8Z,11Z,14Z-eicosatetraenoyl)-sn-glycero-3-phosphocholine [1,2-di-O-arachidonoyl-sn-glycero-3-phosphocholine]: CHEBI:60657; formula C48H80NO8P, charge 0; SMILES CCCCC/C=C\C/C=C\C/C=C\C/C=C\CCCC(=O)OC[C@H](COP(=O)([O-])OCC[N+](C)(C)C)OC(=O)CCC/C=C\C/C=C\C/C=C\C/C=C\CCCCC
- 1,2-di-(9Z-octadecenoyl)-sn-glycero-3-phosphoethanolamine [1,2-dioleoyl-sn-glycero-3-phosphoethanolamine zwitterion]: CHEBI:74986; formula C41H78NO8P, charge 0; SMILES CCCCCCCC/C=C\CCCCCCCC(=O)OC[C@H](COP(=O)([O-])OCC[NH3+])OC(=O)CCCCCCC/C=C\CCCCCCCC
Right side:
- N-(5Z,8Z,11Z,14Z-eicosatetraenoyl)-1,2-di-(9Z-octadecenoyl)-sn-glycero-3-phosphoethanolamine [N-arachidonoyl-1,2-dioleoyl-sn-glycero-3-phosphoethanolamine(1−)]: CHEBI:85277; formula C61H107NO9P, charge -1; SMILES CCCCC/C=C\C/C=C\C/C=C\C/C=C\CCCC(=O)NCCOP(=O)([O-])OC[C@@H](COC(=O)CCCCCCC/C=C\CCCCCCCC)OC(=O)CCCCCCC/C=C\CCCCCCCC
- 2-(5Z,8Z,11Z,14Z)-eicosatetraenoyl-sn-glycero-3-phosphocholine [2-arachidonoyl-sn-glycero-3-phosphocholine]: CHEBI:76079; formula C28H50NO7P, charge 0; SMILES CCCCC/C=C\C/C=C\C/C=C\C/C=C\CCCC(=O)O[C@H](CO)COP(=O)([O-])OCC[N+](C)(C)C
- H(+) [hydron]: CHEBI:15378; formula H, charge 1; SMILES [H+]
Reaction SMILES (left to right): CCCCC/C=C\C/C=C\C/C=C\C/C=C\CCCC(=O)OC[C@H](COP(=O)([O-])OCC[N+](C)(C)C)OC(=O)CCC/C=C\C/C=C\C/C=C\C/C=C\CCCCC.CCCCCCCC/C=C\CCCCCCCC(=O)OC[C@H](COP(=O)([O-])OCC[NH3+])OC(=O)CCCCCCC/C=C\CCCCCCCC>>CCCCC/C=C\C/C=C\C/C=C\C/C=C\CCCC(=O)NCCOP(=O)([O-])OC[C@@H](COC(=O)CCCCCCC/C=C\CCCCCCCC)OC(=O)CCCCCCC/C=C\CCCCCCCC.CCCCC/C=C\C/C=C\C/C=C\C/C=C\CCCC(=O)O[C@H](CO)COP(=O)([O-])OCC[N+](C)(C)C.[H+]
Status: approved, chemically balanced.

Enzymes curated in Swiss-Prot (2 proteins, 2 organisms):
- Mus musculus (Mouse): Pla2g4e, Cytosolic phospholipase A2 epsilon (Q50L42; physiological direction left-to-right; experimental; PMID:27399000)
- Homo sapiens (Human): PLA2G4E, Cytosolic phospholipase A2 epsilon (Q3MJ16; physiological direction left-to-right; by similarity)

Literature: PMID:27399000
